An enzyme

[Reaction]
nocardicin C + 2 O2 + 4 reduced ferredoxin + 4 H+ = nocardicin A + 3 H2O + 4 oxidized ferredoxin (overall reaction)
(1a) nocardicin C + O2 + 2 reduced ferredoxin + 2 H+ = 2'-N-hydroxynocardicin C + H2O + 2 oxidized ferredoxin
(1b) 2'-N-hydroxynocardicin C + O2 + 2 reduced ferredoxin + 2 H+ = 2'-N,N-dihydroxynocardicin C + 2 oxidized ferredoxin
(1c) 2'-N,N-dihydroxynocardicin C = nocardicin A + H2O

[Reactions in KEGG]
Nocardicin C + 4 Reduced ferredoxin + 4 H+ + 2 Oxygen <=> Nocardicin A + 4 Oxidized ferredoxin + 3 H2O (R10882)
Nocardicin C + 2 Reduced ferredoxin + Oxygen + 2 H+ <=> 2'-N-Hydroxynocardicin C + 2 Oxidized ferredoxin + H2O (R13423)
2'-N-Hydroxynocardicin C + 2 Reduced ferredoxin + Oxygen + 2 H+ <=> 2'-N,N-Dihydroxynocardicin C + 2 Oxidized ferredoxin + H2O (R13424)
2'-N,N-Dihydroxynocardicin C <=> Nocardicin A + H2O (R13425)

[Substrates]
nocardicin C; O2; reduced ferredoxin; H+; 2'-N-hydroxynocardicin C; 2'-N,N-dihydroxynocardicin C

[Products]
nocardicin A; H2O; oxidized ferredoxin; 2'-N-hydroxynocardicin C; 2'-N,N-dihydroxynocardicin C

[Pathways]
Monobactam biosynthesis (map00261)
Metabolic pathways (map01100)
Biosynthesis of secondary metabolites (map01110)

Name of this enzyme: nocardicin C N-oxygenase
EC 1.14.15.43
Class: Oxidoreductases > Acting on paired donors, with incorporation or reduction of molecular oxygen > With reduced iron-sulfur protein as one donor, and incorporation of one atom of oxygen into the other donor
Systematic name: nocardicin C,reduced ferredoxin:O2 oxidoreductase (nocardicin A-forming)
Also called: nocL (gene name)

[Comment]
This cytochrome P-450 (heme-thiolate) enzyme, characterized from the bacterium Nocardia uniformis, is involved in the biosynthesis of the monolactam antibiotic nocardicin A.

[Orthologs]
nocardicin C N-oxygenase (nocL, K19106)

[History]
EC 1.14.15.43 created 2024

[References]
Kelly WL and Townsend CA. Role of the cytochrome P450 NocL in nocardicin A biosynthesis. J Am Chem Soc 124:8186-7 (2002) PMID:12105888
Kelly WL and Townsend CA. Mutational analysis of nocK and nocL in the nocardicin a producer Nocardia uniformis. J Bacteriol 187:739-46 (2005) PMID:15629944
